Pathway: tetrahydrofolate interconversion
Organism: Corynebacterium glutamicum (strain ATCC 13032 / DSM 20300 / JCM 1318 / BCRC 11384 / CCUG 27702 / LMG 3730 / NBRC 12168 / NCIMB 10025 / NRRL B-2784 / 534)

Class: One-carbon metabolism

Member: Bifunctional protein FolD, gene folD (Cgl0648), UniProt Q8NSM0, EC 1.5.1.5, 3.5.4.9
  (6R)-5,10-methylene-5,6,7,8-tetrahydrofolate + NADP(+) = (6R)-5,10-methenyltetrahydrofolate + NADPH [RHEA:22812]
  (6R)-5,10-methenyltetrahydrofolate + H2O = (6R)-10-formyltetrahydrofolate + H(+) [RHEA:23700]
  Function: Catalyzes the oxidation of 5,10-methylenetetrahydrofolate to 5,10-methenyltetrahydrofolate and then the hydrolysis of 5,10-methenyltetrahydrofolate to 10-formyltetrahydrofolate.
  Evidence for the pathway: by sequence model
Member: Serine hydroxymethyltransferase, gene glyA (Cgl0996), UniProt Q93PM7, EC 2.1.2.1
  (6R)-5,10-methylene-5,6,7,8-tetrahydrofolate + glycine + H2O = (6S)-5,6,7,8-tetrahydrofolate + L-serine [RHEA:15481]
  Cofactors: pyridoxal 5'-phosphate
  Location: Cytoplasm
  Function: Catalyzes the reversible interconversion of serine and glycine with tetrahydrofolate (THF) serving as the one-carbon carrier. This reaction serves as the major source of one-carbon groups required for the biosynthesis of purines, thymidylate, methionine, and other important biomolecules. Also exhibits THF-independent aldolase activity toward beta-hydroxyamino acids, producing glycine and aldehydes, via a retro-aldol mechanism.
  Evidence for the pathway: by sequence model
